A KEGG ortholog group

Pathways
Lysosome (map04142)
Neutrophil extracellular trap formation (map04613)
Toll-like receptor signaling pathway (map04620)
Coronavirus disease - COVID-19 (map05171)

Diseases
Defects of toll-like receptor signaling (H00096)

Functional classification
KEGG Orthology (KO) > Brite Hierarchies > Protein families: signaling and cellular processes > Pattern recognition receptors
KEGG Orthology (KO) > Brite Hierarchies > Protein families: signaling and cellular processes > CD molecules
Pattern recognition receptors > Membrane-bound pattern recognition receptors > Toll-like receptors
CD molecules > Proteins

This ortholog is toll-like receptor 8.
KEGG ortholog K10170
Symbol: TLR8, CD288

Genes in model organisms
Homo sapiens (human): TLR8
Mus musculus (house mouse): Tlr8
Rattus norvegicus (rat): Tlr8
Danio rerio (zebrafish): tlr8b, tlr8a

References
Du X et al. Three novel mammalian toll-like receptors: gene structure, expression, and evolution. Eur Cytokine Netw 11:362-71 (2000)
Akira S and Takeda K. Toll-like receptor signalling. Nat Rev Immunol 4:499-511 (2004) doi:10.1038/nri1391
